Relations of Homo sapiens PRKCA in Comparative Toxicogenomics Database, through Pathway Commons
This database curates links between chemicals and genes. Its gene-to-gene pairs are inferred by rule, often only because both genes are linked to the same chemical, so the cited papers may not show a direct effect.

PRKCA catalyses a step that precedes the step catalysed by SOD2 [PMID 10651808, 15964507, 16619034, 17895890, 18930813, 19265433 and 2 more].
PRKCA changes the state of CCL2 [PMID 10651808, 19158351]; CFTR [PMID 1377674, 1716180, 9385646, 11053017, 12588899, 14602047 and 21 more]; EZR [PMID 10893267, 10970850, 11146558, 14504278, 14993232, 15197272 and 49 more]; GSTP1 [PMID 15604283, 29520271]; MAPK1 [PMID 1330321, 7898932, 7992057, 8223433, 8226933, 8248196 and 70 more]; MAPK3 [PMID 1330321, 7898932, 7992057, 8223433, 8226933, 8248196 and 70 more]; RALBP1 [PMID 16087181, 17706599, 23312004]; SERPINE1 [PMID 10651808, 11681624]; TGFB1 [PMID 10651808, 19268487]; TP53 [PMID 9254608, 9315650, 9571186, 9620776, 9739174, 10706102 and 17 more].
PRKCA controls consumption of cisplatin [PMID 20654585]; diquat [PMID 10651808]; paraquat [PMID 10651808].
PRKCA controls expression of HMOX1 [PMID 18357586]; IL12B [PMID 28673093]; SOD2 [PMID 21705328].
PRKCA controls production of superoxide [PMID 10651808].
PRKCA has its expression controlled by NOG [PMID 27188386]; TP53 [PMID 20803015].
PRKCA has its state changed by RICTOR [PMID 15268862, 17141160, 18566587, 23000059].
PRKCA is affected by (S)-naringenin [PMID 25866363, 36235125]; 17beta-estradiol [PMID 8946564, 19619570, 23000059]; 17beta-hydroxy-17-methylestra-4,9,11-trien-3-one [PMID 16873375]; 17beta-hydroxy-5alpha-androstan-3-one [PMID 29581250]; 2,2',4,4'-Tetrabromodiphenyl ether [PMID 26988655, 28189027]; 2,3,7,8-tetrachlorodibenzodioxine [PMID 8946564, 12377990, 19121332, 19619570, 19684285, 32109520]; 2-(2-amino-3-methoxyphenyl)chromen-4-one [PMID 15613483]; 2-methylcholine [PMID 21179406]; 4,4'-sulfonyldiphenol [PMID 34186270]; 8-Br-cAMP [PMID 22079614]; Aflatoxin B2 alpha [PMID 30157460]; Aroclor 1254 [PMID 15475174]; Arsenic [PMID 25304211]; Bisphenol B [PMID 34186270]; CGP 52608 [PMID 28238834]; Calphostin C [PMID 16091123, 19121332]; Copper [PMID 20931265]; Delta(9)-tetrahydrocannabinol [PMID 18163980]; Glucose [PMID 22162761]; Goe 6976 [PMID 15767308, 16374459, 18357586, 23643828]; Mezerein [PMID 8892972]; N(alpha)-methyl-L-tryptophan [PMID 31054353]; N-[2-(4-bromocinnamylamino)ethyl]isoquinoline-5-sulfonamide [PMID 16361081, 17222050]; N-methyl-4-phenylpyridinium [PMID 12710931]; Nicotine [PMID 12421819].
PRKCA is affected by Resveratrol [PMID 11709203, 14739659, 24672638]; Rosiglitazone [PMID 20032081]; SU6656 [PMID 19133285]; U-73122 [PMID 19281832, 33421459]; Zinc deficiency [PMID 18593933]; aflatoxin B1 [PMID 21641981, 30157460]; all-trans-retinoic acid [PMID 11851873, 16505366, 19476501, 33167477]; aristolochic acid A [PMID 33212167]; artenimol [PMID 20152819]; atrazine [PMID 18585445]; baicalein [PMID 21803068]; beauvericin [PMID 32407736]; benzene [PMID 33064461]; benzo[a]pyrene [PMID 16269432, 19770486, 20064835, 20106945, 21632981, 22316170 and 3 more]; benzo[a]pyrene diol epoxide I [PMID 19150397, 26238291]; benzo[e]pyrene [PMID 30157460]; bisphenol A [PMID 22564983, 31601247, 36235125]; bisphenol F [PMID 34186270]; bryostatin 1 [PMID 8892972]; capsaicin [PMID 18752301, 21474332]; carbamazepine [PMID 24752500]; cisplatin [PMID 19561079, 25450742, 27392435]; cobalt dichloride [PMID 19320972, 19376846]; coumarin [PMID 35688186]; curcumin [PMID 26409325].
PRKCA is affected by dexamethasone [PMID 12732289]; diclofenac [PMID 24752500]; dicrotophos [PMID 28302478]; dimethylarsinous acid [PMID 16507463]; dorsomorphin [PMID 27188386]; enniatin [PMID 32407736]; entinostat [PMID 26272509, 27188386]; ethanol; flame retardant [PMID 15475174]; fluticasone [PMID 15634547]; gallic acid [PMID 22387266]; genistein [PMID 16705744]; hydrogen peroxide [PMID 19699794, 21179406]; irinotecan [PMID 15723263]; isophthalic acid [PMID 23643828]; ivermectin [PMID 32959892]; lead diacetate [PMID 11861786, 16547843, 19133285, 25981801]; leflunomide [PMID 28988120]; leptomycin B [PMID 20803015]; luteolin [PMID 30133131]; metformin [PMID 20590612, 32589349]; methamphetamine [PMID 33421459]; methapyrilene [PMID 30157460]; methylarsonous acid [PMID 16507463, 20886546]; methyltestosterone [PMID 27344345].
PRKCA is affected by mianserin [PMID 24154490]; miltefosine [PMID 31265827]; mycophenolic acid [PMID 21396949]; nickel atom [PMID 24768652, 25583101]; nickel dichloride [PMID 17312168]; obeticholic acid [PMID 27939613]; panobinostat [PMID 26272509, 27188386]; paracetamol [PMID 21420995, 25704631, 29067470, 33387578]; phenethyl isothiocyanate [PMID 26456889]; phenylmercury acetate [PMID 26272509, 27188386]; phorbol 12,13-dibutanoate [PMID 17171646]; phorbol 13-acetate 12-myristate [PMID 9852137, 12590138, 12720544, 14678745, 14736339, 14739659 and 23 more]; pioglitazone [PMID 32589349]; piperine [PMID 21354279]; polychlorobiphenyl [PMID 21334430]; quercetin [PMID 15538571, 26076811, 26311153]; sirolimus [PMID 23000059]; sodium arsenite [PMID 12016162, 16507463, 33939924]; sodium chloride [PMID 23634900]; sorafenib [PMID 26409325]; staurosporine [PMID 16225760]; sulforaphane [PMID 26833863]; temozolomide [PMID 31758290]; tert-butyl hydroperoxide [PMID 15336504]; testosterone undecanoate [PMID 19074003].
PRKCA is affected by tetrahydropalmatine [PMID 20109541]; thapsigargin [PMID 22378314]; theophylline [PMID 16083514]; thiosemicarbazone [PMID 20931265]; thiram [PMID 15998240]; tributylstannane [PMID 27678064]; trichostatin A [PMID 24935251, 26272509, 27188386]; urethane [PMID 28818685]; valproic acid [PMID 17963808, 19101580, 23179753, 24383497, 24935251, 25192806 and 6 more]; vorinostat [PMID 26272509, 27188386].
PRKCA is in a complex with CAPRIN1; EZR; RORA.